Peptide-with-N-terminal-Aspartate (cpd36327) in ModelSEED biochemistry

formula C6H8N2O4R2, charge 0; SMILES *C(=O)[C@H](*)NC(=O)[C@@H]([NH3+])CC(=O)[O-]

Synonyms: a peptide with L-aspartate at the N-terminal; a peptide with an N-terminal L-aspartate

MetaCyc Peptide-with-N-terminal-Aspartate

Formed in:
- H2O + Pep-Ile-or-Leu-or-Val-Phe-Gly-His-Asp <=> Peptide-with-N-terminal-Aspartate + Pep-Ile-or-Leu-or-Val-Phe-Gly-His (rxn48394, EC 3.4.22.64)
Consumed in:
- H2O + Peptide-with-N-terminal-Aspartate <=> L-Aspartate + N-Terminal amino acid (rxn42527, EC 3.4.11.21)